Relations of Homo sapiens MIR320D2 in Comparative Toxicogenomics Database, through Pathway Commons

MIR320D2 is affected by methylisothiazolinone [PMID 31629900].